Geldanamycin biosynthetic gene cluster (DoBISCUIT) (part 1 of 2)

Organism: Streptomyces hygroscopicus; strain 17997

Genes, in cluster order
- gdnT (Gelda_00220, AF521894 880-29, -): putative MerR family transcriptional regulator. 4.1 transcriptional regulator
- gdnK (Gelda_00210, AF521894 1927-1043, -): putative kanosamine kinase. AHBA; 2.2 modification addition of starter unit
  PMID 16502293: Identification of AHBA biosynthetic genes related to geldanamycin biosynthesis in Streptomyces hygroscopicus 17997. (Curr Microbiol. , 2006) Curator's comment: S. hygroscopicus 17997のcosmid libraryをスクリーニングしたところ、2つのlociに分離したAHBA生合成gene clustersが発見された。このclustersは配列相同性と遺伝子編成の比較からbenzenic AHBA gene cluster(gdn)とnaphthalenic AHBA gene cluster(shn)に分けられた。 gdnK: Kinase gdn genesは、rifamycin or naphthomycinよりansatrieninでのAHBA生合成genesに似ている。 gdnKを含むgdn cluster deleted mutantはgeldanamycin収量が75%減った。 最も保存されているgdnA, -O, -Pのdeleted mutantでもgeldanamycin収量が75%減った。 Related Reference ACC O52554 NITE Rifam_00340 PmId PMID 11278540: Mutational analysis and reconstituted expression of the biosynthetic genes involved in the formation of 3-amino-5-hydroxybenzoic acid, the starter unit of rifamycin biosynthesis in amycolatopsis Mediterranei S699. (J Biol Chem. , 2001) PMID 12207505: Characterization of the early stage aminoshikimate pathway in the formation of 3-amino-5-hydroxybenzoic acid: the RifN protein specifically converts kanosamine into kanosamine 6-phosphate. (J Am Chem Soc. , 2002) Curator's comment: Blast id60%, 9e-55 Amycolatopsis mediterranei_rifN RifN [DoBISCUIT]kanosamine kinase --- [PMID: 11278540](2001) rifamycinと関連ansamycinsのPKS starter 3-amino-5-hydroxybenzoic acid (AHBA)の生合成経路について調査。関連遺伝子の不活化、異種性発現、中間体を基質とした反応確認など。 どちらもRifN: kinase rifNは、PKSのstarter unitであるAHBAの合成に必要十分な7genes(rifG, H, J, K, L, M, N)のひとつだが、rifH, G, Jと異なりshikimate pathway関連遺伝子には似ていない。 rifN mutantの実験から、
- gdnE (Gelda_00200, AF521894 2479-2033, -): putative aminodehydroquinate dehydratase. AHBA; 2.2 modification addition of starter unit
  PMID 16502293: Identification of AHBA biosynthetic genes related to geldanamycin biosynthesis in Streptomyces hygroscopicus 17997. (Curr Microbiol. , 2006) Curator's comment: S. hygroscopicus 17997のcosmid libraryをスクリーニングしたところ、2つのlociに分離したAHBA生合成gene clustersが発見された。このclustersは配列相同性と遺伝子編成の比較からbenzenic AHBA gene cluster(gdn)とnaphthalenic AHBA gene cluster(shn)に分けられた。 gdnE: (amino)Dehydroquinate dehydratase gdn genesは、rifamycin or naphthomycinよりansatrieninでのAHBA生合成genesに似ている。 gdnEを含むgdn cluster deleted mutantはgeldanamycin収量が75%減った。 最も保存されているgdnA, -O, -Pのdeleted mutantでもgeldanamycin収量が75%減った。 Related Reference ACC Q7BUF8 NITE Rifam_00600 PmId PMID 11278540: Mutational analysis and reconstituted expression of the biosynthetic genes involved in the formation of 3-amino-5-hydroxybenzoic acid, the starter unit of rifamycin biosynthesis in amycolatopsis Mediterranei S699. (J Biol Chem. , 2001) Curator's comment: Blast id69%, 1e-49 Amycolatopsis mediterranei_rifJ Aminodehydroquinate dehydratase rifH, -G, and -J genesの遺伝子産物は shikimate biosynthesis pathwayに関連する酵素に似ている。rifH, G, Jの各mutantは成長に影響を与えないので、shikimate pathwayに直接関連しないことがわかる。また、mutantでもrifamycin B産生をある程度保つことから、shikimate pathwayのgeneが代替していると考えられる。 ACC P43877 PmId PMID 8170389: Characterization of a 3-dehydroquinase gene from Actinobacillus pleuropneumoniae with homology to the eukaryotic genes qa-2 and QUTE. (Mol Microbiol. , 1994) Curator's comment: Blast id48%, 2e-28 Actinobacillus pleuropneumoniae_aroQ 3-dehydroquinate dehydratase
- gdnA (Gelda_00190, AF521894 2706-3860, +): putative 3-amino-5-hydroxybenzoic acid synthase/UDP-3-keto-D-glucose aminotransferase putative AHBA synthase/UDP-3-keto-D-glucose aminotransferase. AHBA; 2.2 modification addition of starter unit; EC 4.2.1.144
  PMID 16502293: Identification of AHBA biosynthetic genes related to geldanamycin biosynthesis in Streptomyces hygroscopicus 17997. (Curr Microbiol. , 2006) PMID 18214443: The LuxR family members GdmRI and GdmRII are positive regulators of geldanamycin biosynthesis in Streptomyces hygroscopicus 17997. (Arch Microbiol. , 2008) Curator's comment: [PMID:16502293](2006) S. hygroscopicus 17997のcosmid libraryをスクリーニングしたところ、2つのlociに分離したAHBA生合成gene clustersが発見された。このclustersは配列相同性と遺伝子編成の比較からbenzenic AHBA gene cluster(gdn)とnaphthalenic AHBA gene cluster(shn)に分けられた。 gdnA: AHBA synthase 5-deoxy-5-amino-3-dehydroshikimate(aDHS) → AHBAへのdehydrationを触媒するAHBA synthaseであるAnsF/RifKに関連する。 gdn genesは、rifamycin or naphthomycinよりansatrieninでのAHBA生合成genesに似ている。 gdnAを含むgdn cluster deleted mutantはgeldanamycin収量が75%減った。 最も保存されているgdnA, -O, -Pのdeleted mutantでもgeldanamycin収量が75%減った。 --- [PMID:18214443](2008) geldanamycin生合成clusterにあるpositive regulators GdmRI and GdmRII に関する報告。 cluster schemeあり。 A (gdnA): AHBA synthase gene geldanamycin polyketide骨格生合成に関連した遺伝子としてpks, gdmF, and gdnA-O-Pの転写を観察している。これらの遺伝子はgdmRI and gdmRII によって転写レベルでpositiveに調節される。 Related Reference ACC O52552 NITE Rifam_00310 PmId PMID 9497318: 3-Amino-5-hydroxybenzoic acid synthase, the terminal enzyme in the formation of the precursor of mC7N units in rifamycin and related antibiotics. (J Biol Chem. , 1998) PMID 10433690: Crystal structure of 3-amino-5-hydroxybenzoic acid (AHBA) synthase. (Biochemistry. , 1999) PMID 12207505: Characterizati
- gdnO (Gelda_00180, AF521894 3857-4990, +): putative UDP-glucose C-3 dehydrogenase. AHBA; 2.2 modification addition of starter unit
  PMID 16502293: Identification of AHBA biosynthetic genes related to geldanamycin biosynthesis in Streptomyces hygroscopicus 17997. (Curr Microbiol. , 2006) PMID 18214443: The LuxR family members GdmRI and GdmRII are positive regulators of geldanamycin biosynthesis in Streptomyces hygroscopicus 17997. (Arch Microbiol. , 2008) Curator's comment: [PMID:16502293](2006) S. hygroscopicus 17997のcosmid libraryをスクリーニングしたところ、2つのlociに分離したAHBA生合成gene clustersが発見された。このclustersは配列相同性と遺伝子編成の比較からbenzenic AHBA gene cluster(gdn)とnaphthalenic AHBA gene cluster(shn)に分けられた。 gdnO: Oxidoreductase gdn genesは、rifamycin or naphthomycinよりansatrieninでのAHBA生合成genesに似ている。 gdnOを含むgdn cluster deleted mutantはgeldanamycin収量が75%減った。 最も保存されているgdnA, -O, -Pのdeleted mutantでもgeldanamycin収量が75%減った。 --- [PMID:18214443](2008) geldanamycin生合成clusterにあるpositive regulators GdmRI and GdmRII に関する報告。 cluster schemeあり。 O (gdnO): Oxidoredutase gene geldanamycin polyketide骨格生合成に関連した遺伝子としてpks, gdmF, and gdnA-O-Pの転写を観察している。これらの遺伝子はgdmRI and gdmRII によって転写レベルでpositiveに調節される。 Related Reference ACC Q7BUE1 NITE Rifam_00320 PmId PMID 11278540: Mutational analysis and reconstituted expression of the biosynthetic genes involved in the formation of 3-amino-5-hydroxybenzoic acid, the starter unit of rifamycin biosynthesis in amycolatopsis Mediterranei S699. (J Biol Chem. , 2001) PMID 12207504: Kanosamine biosynthesis: a likely source of the aminoshikimate pathway's nitrogen atom. (J Am Chem Soc. , 2002) PMID 12207505: Characterization of 
- gdnP (Gelda_00170, AF521894 5202-5897, +): putative hydrolase. AHBA; 2.2 modification addition of starter unit
  PMID 16502293: Identification of AHBA biosynthetic genes related to geldanamycin biosynthesis in Streptomyces hygroscopicus 17997. (Curr Microbiol. , 2006) PMID 18214443: The LuxR family members GdmRI and GdmRII are positive regulators of geldanamycin biosynthesis in Streptomyces hygroscopicus 17997. (Arch Microbiol. , 2008) Curator's comment: [PMID:16502293](2006) S. hygroscopicus 17997のcosmid libraryをスクリーニングしたところ、2つのlociに分離したAHBA生合成gene clustersが発見された。このclustersは配列相同性と遺伝子編成の比較からbenzenic AHBA gene cluster(gdn)とnaphthalenic AHBA gene cluster(shn)に分けられた。 gdnP: Phosphatase gdn genesは、rifamycin or naphthomycinよりansatrieninでのAHBA生合成genesに似ている。 gdnPを含むgdn cluster deleted mutantはgeldanamycin収量が75%減った。 最も保存されているgdnA, -O, -Pのdeleted mutantでもgeldanamycin収量が75%減った。 --- [PMID:18214443](2008) geldanamycin生合成clusterにあるpositive regulators GdmRI and GdmRII に関する報告。 cluster schemeあり。 P(gdnP): Phosphatse gene geldanamycin polyketide骨格生合成に関連した遺伝子としてpks, gdmF, and gdnA-O-Pの転写を観察している。これらの遺伝子はgdmRI and gdmRII によって転写レベルでpositiveに調節される。 Related Reference ACC O52553 NITE Rifam_00330 PmId PMID 11278540: Mutational analysis and reconstituted expression of the biosynthetic genes involved in the formation of 3-amino-5-hydroxybenzoic acid, the starter unit of rifamycin biosynthesis in amycolatopsis Mediterranei S699. (J Biol Chem. , 2001) PMID 12207505: Characterization of the early stage aminoshikimate pathway in the formation of 3-amino-5-hydroxybenzoic acid: the RifN protein specifically converts kanos
- gdnS (Gelda_00160, AF521894 6661-6029, -): putative RNA polymerase ECF-type sigma factor. 5.1 general function
  note: GdnS
  PMID 16502293: Identification of AHBA biosynthetic genes related to geldanamycin biosynthesis in Streptomyces hygroscopicus 17997. (Curr Microbiol. , 2006) Curator's comment: S. hygroscopicus 17997のcosmid libraryをスクリーニングしたところ、2つのlociに分離したAHBA生合成gene clustersが発見された。このclustersは配列相同性と遺伝子編成の比較からbenzenic AHBA gene cluster(gdn)とnaphthalenic AHBA gene cluster(shn)に分けられた。 当ORF(Fig. 1.(D)のun)を含むgdn cluster deleted mutantはgeldanamycin収量が75%減った。 最も保存されているgdnA, -O, -Pのdeleted mutantでもgeldanamycin収量が75%減った。 Related Reference ACC P66809 PmId Curator's comment: Blast id49%, 3e-30 Mycobacterium tuberculosis_sigC ECF RNA polymerase sigma factor SigC --- [PMID:10027986](1999) sigma factor genes sigA, B, C, D, E, F, H, I, Mの発現解析。 sigma-C (Rv2069) : ECF subfamily sigma factor --- [PMID:15049808](2004) sigCを欠いたmutantは有意に弱毒化され、感染したマウスが死ななくなった。 SigCは病原性関連遺伝子の発現を調節することをマイクロアレイと定量的RT-PCR解析で確認。 ACC Q49BB8 NITE Gelda2_00310 Curator's comment: Blast id90%, 2e-96 geldanamycin clusterを持つNRRL 3602株のORF。 gdm PKS clusterから30kb以上離れたところにあるAHBA関連clusterに隣接するORF。 UniProtで登録されている[PMID:16085885]で同定されたという6ORFsにこのORFは含まれない。
- gndM (Gelda_00150, AF521894 7666-6845, -): hypothetical protein. 5.4 hypothetical protein
  note: GdnM
- gdnQ (Gelda_00140, AF521894 8901-8551, -): hypothetical protein(fragment). 5.4 hypothetical protein
- gdmPKS (Gelda_00010, DQ914285 9402-18563, +): polyketide synthase(fragment). 1.1 PKS
  note: polyketide synthase modules 6-7; gdmAIII
  modules and substrates: 6; 7 methylmalonyl-CoA
  domain order (lower case is inactive): AT - DH - ER - KR - ACP - KS - AT - DH - KR - ACP
  PMID 18214443: The LuxR family members GdmRI and GdmRII are positive regulators of geldanamycin biosynthesis in Streptomyces hygroscopicus 17997. (Arch Microbiol. , 2008) Curator's comment: geldanamycin生合成clusterにあるpositive regulators GdmRI and GdmRII に関する報告。 cluster schemeあり。 pks : Type I polyketide synthase gene geldanamycin polyketide骨格生合成に関連した遺伝子としてpks, gdmF, and gdnA-O-Pの転写を観察している。これらの遺伝子はgdmRI and gdmRII によって転写レベルでpositiveに調節される。 Related Reference ACC Q84G22 NITE Gelda2_00100 PmId PMID 12586396: Cloning and characterization of a gene cluster for geldanamycin production in Streptomyces hygroscopicus NRRL 3602. (FEMS Microbiol Lett. , 2003) PMID 16085885: Insights into the biosynthesis of the benzoquinone ansamycins geldanamycin and herbimycin, obtained by gene sequencing and disruption. (Appl Environ Microbiol. , 2005) Curator's comment: Streptomyces geldanamycininus NRRL 3602でのgeldanamycin生合成clusterにある対応遺伝子。
- gdmF (Gelda_00020, DQ914285 18572-19345, +): putative amide synthase. 1.4 Other
  note: amide synthase; rifF
  PMID 18214443: The LuxR family members GdmRI and GdmRII are positive regulators of geldanamycin biosynthesis in Streptomyces hygroscopicus 17997. (Arch Microbiol. , 2008) Curator's comment: geldanamycin生合成clusterにあるpositive regulators GdmRI and GdmRII に関する報告。 cluster schemeあり。 F(gdmF) : Amide synthase gene geldanamycin polyketide骨格生合成に関連した遺伝子としてpks, gdmF, and gdnA-O-Pの転写を観察している。これらの遺伝子はgdmRI and gdmRII によって転写レベルでpositiveに調節される。 Related Reference ACC O52547 NITE Rifam_00260 PmId PMID 9512878: Biosynthesis of the ansamycin antibiotic rifamycin: deductions from the molecular analysis of the rif biosynthetic gene cluster of Amycolatopsis mediterranei S699. (Chem Biol. , 1998) PMID 10430893: Direct evidence that the rifamycin polyketide synthase assembles polyketide chains processively. (Proc Natl Acad Sci U S A. , 1999) PMID 11812235: Expression and purification of the rifamycin amide synthase, RifF, an enzyme homologous to the prokaryotic arylamine N-acetyltransferases. (Protein Expr Purif. , 2002) Curator's comment: Blast id40%, 1e-43 Amycolatopsis mediterranei_rifF [DoBISCUIT]amide synthase UniProt(O52547)でのproduct nameは3-amino-5-hydroxybenzoic acid synthase(AHBA synthase)とされているが、これは論文に出てくるものと配列が異なる。 --- [PMID: 9512878](1998) ansamycin系抗生物質rifamycinの生合成gene clusterの報告。 RifF(260aa): amide synthase(N-acetyl transferase) RifFは哺乳類のarylamine:acetyl-CoA acetyltransferase(EC 2.3.1.5)に明らかな相同性がある。この反応への化学的類似性から、RifFがPKSから完成したpolyketideを放出する intramolecular amide formationを担い、macrolactam
- gdmM (Gelda_00030, DQ914285 19342-20985, +): putative hydroxylase. 3.1 modification hydroxylation
  note: FAD-dependent monooxygenase; rif19
  PMID 18214443: The LuxR family members GdmRI and GdmRII are positive regulators of geldanamycin biosynthesis in Streptomyces hygroscopicus 17997. (Arch Microbiol. , 2008) Curator's comment: geldanamycin生合成clusterにあるpositive regulators GdmRI and GdmRII に関する報告。 cluster schemeあり。 M (gdmM) : Monooxygenase gene 詳細記載なし。 Related Reference ACC Q84G20 NITE Gelda2_00120 PmId PMID 16085885: Insights into the biosynthesis of the benzoquinone ansamycins geldanamycin and herbimycin, obtained by gene sequencing and disruption. (Appl Environ Microbiol. , 2005) Curator's comment: Blast id88%, 0.0 Streptomyces hygroscopicus(geldanamycininus) NRRL 3602_gdmM GdmM herbimycin(hbm)生合成gene clusterを同定し、近しく関連している化合物geldanamycin(gdm) clusterとの比較をしている。 rif19のhomologであるgdmMは、hbm clusterにhomologなし。herbimycinのC-17は酸化されていない。 gdmM不活化mutantは、nonbenzoquinoid geldanamycin analog (KOS-1806)をもたらす。この化合物はherbimycinと同じようにC-17での置換がない。 よってgdmMはC-17での酸化に関与すると提唱されている。 ACC Q9AE02 NITE Rifam_00520 PmId PMID 10430893: Direct evidence that the rifamycin polyketide synthase assembles polyketide chains processively. (Proc Natl Acad Sci U S A. , 1999) PMID 16079331: Identification of tailoring genes involved in the modification of the polyketide backbone of rifamycin B by Amycolatopsis mediterranei S699. (Microbiology. , 2005) Curator's comment: Blast id50%, 1e-134 Amycolatopsis mediterranei Putative 3-(3-hydroxylphenyl) propionate hydroxylase [DoBISCUIT]putative hydroxylase_ORF19 --- [PMID: 10430893](1999) PKSに関する報告。 rifD, E,
- gdmN (Gelda_00040, DQ914285 23530-21479, -): putative carbamoyltransferase. 3.4 other modification; EC 2.1.3.-
  note: carbamoyltransferase; hbmN
  PMID 18214443: The LuxR family members GdmRI and GdmRII are positive regulators of geldanamycin biosynthesis in Streptomyces hygroscopicus 17997. (Arch Microbiol. , 2008) PMID 18667782: A new post-PKS modification process in the carbamoyltransferase gene inactivation strain of Streptomyces hygroscopicus 17997. (J Antibiot (Tokyo). , 2008) PMID 20683449: 7-O-descarbamoyl-7-hydroxygeldanamycin, a minor component from the gdmN disruption mutant of Streptomyces hygroscopicus 17997. (J Antibiot (Tokyo). , 2010) Curator's comment: [PMID:18214443](2008) geldanamycin生合成clusterにあるpositive regulators GdmRI and GdmRII に関する報告。 cluster schemeあり。 N (gdmN) : Carbamoyltransferase gene carbamoyltransferaseをコードするPKS後修飾遺伝子gdmN の転写は、gdmRI and gdmRII の転写と相関せず、もっと早期に転写を開始する。gdmRI or gdmRII の遺伝子破壊をしても、gdmN は転写される。 --- [PMID:18667782](2008) apramycin resistance gene aac3 (IV)を挿入してcarbamoyltransferase gene gdmNを不活化したS. hygroscopicus 17997株では、4,5-dihydro-7-O-descarbamoyl-7-hydroxygeldanamycin と 4,5-dihydro-7-O-descarbamoyl-7-hydroxy-19-O-glycylgeldanamycinが得られた。 4,5-dihydro-7-O-descarbamoyl-7-hydroxy-19-O-glycylgeldanamycinは、GDM-pksが不活化されているS. hygroscopicus 17997株(geldanamycin非産生だが、gdmNがコードする酵素活性は保持されている)によって4,5-dihydro-19-O-glycylgeldanamycinへと変換された。 これら新規化合物はHepG2ガン細胞に対する細胞毒性の低下を示したが、水溶解度の上昇を示した。 --- [PMID:20683449](2010) S. hygroscopicus 17997のgdmN破壊mutantで、他に発見されていないgeldanamycin類似体があるかどうか調査。発酵84hの上清から7-O-descarbamoyl-7-hydroxygeldanamycinを分離、同定。 中間体や類似体の構造と生物変換実験の結果から、geldanamycin生合成におけるcarbamoylt